transmembrane anterior posterior transformation protein 1
KEGG ortholog K23404
Symbol: TAPT1

## Diseases
- Complex lethal osteochondrodysplasia (H02280)

## Functional classification
- KEGG Orthology (KO) > Brite Hierarchies > Protein families: signaling and cellular processes > Cilium and associated proteins
- Cilium and associated proteins > Primary cilia and associated proteins > Other primary cilia associated proteins

## Genes in model organisms
- Homo sapiens (human): TAPT1
- Mus musculus (house mouse): Tapt1
- Drosophila melanogaster (fruit fly): CG7218
- Caenorhabditis elegans (nematode): F26F2.7
- Rattus norvegicus (rat): Tapt1
- Danio rerio (zebrafish): tapt1a, tapt1b

## References
- Symoens S et al. Genetic Defects in TAPT1 Disrupt Ciliogenesis and Cause a Complex Lethal Osteochondrodysplasia. Am J Hum Genet 97:521-34 (2015) doi:10.1016/j.ajhg.2015.08.009
